Classes of bacterial signal peptides
Interactions That Drive Sec-Dependent Bacterial Protein Transport. Sharyn L. Rusch, et al. Biochemistry. ;46(34):9665-9673. PMC2675607, F1

Classes of bacterial signal peptides. Sec signals are characterized by an amino-terminal positively charged domain of 5–6 residues, followed by a central hydrophobic core of 10–12 residues and a polar region of 6 residues containing the signal peptidase cleavage site. TAT signals contain slightly longer amino-terminal (containing the signature RR) and hydrophobic domains of 10–20 residues each, followed by a similar carboxyl-terminal cleavage region. SRP substrates are typically inner membrane proteins in which a long hydrophobic transmembrane domain acts as a signal anchor and is surrounded by polar regions that ultimately reside in the cytoplasm and periplasm. These signals are discriminated and funneled to the appropriate pathway based on these characteristics at various stages of the preproteins’ export. For example, the long hydrophobic domain of an SRP substrate is detected during synthesis; SRP associates cotranslationally with the nascent chain emerging from the ribosome and directs it to the SecYEG pore. Sec signals are detected posttranslationally and targeted by SecA to the SecYEG translocon. TAT signals are translocated posttranslationally via the TAT translocation channel. Blue, charged amino terminal region; yellow, hydrophobic region; orange, polar cleavage region.
